Organism: Mus musculus
Source: miRTarBase
Content: experimentally tested microRNA to target interactions; genes are those of the organism named

Weak evidence from HITS-CLIP, PMID 19536157 (1):
Dnajb1

Weak evidence from HITS-CLIP, PMID 21258322 (10):
- Asxl2 (ASXL transcriptional regulator 2)
- Ccdc82 (coiled-coil domain containing 82)
- Ddx11 (DEAD/H box helicase 11)
- Elf1 (E74 like ETS transcription factor 1)
- Emc8 (ER membrane protein complex subunit 8)
- Mafk (Maf bZIP transcription factor K)
- Mau2 (MAU2 sister chromatid cohesion factor)
- Ppm1f (protein phosphatase 1F (PP2C domain containing))
- Slc6a2 (solute carrier family 6 (neurotransmitter transporter, noradrenalin), member 2)
- Zfp811 (zinc finger protein 811)

Weak evidence from HITS-CLIP, PMID 23142080 (1):
Braf

Weak evidence from HITS-CLIP, PMID 25083871 (8):
Ark2c, Dusp26, Fbp1, Kcnk6, Lhx9, Lmbrd1, Prb1b, Zfp874b

microRNA: mmu-miR-412-3p
